Pathway: terpenoid biosynthesis
Organism: Cichorium intybus (Chicory)

Class: Secondary metabolite biosynthesis

Member: Germacrene A hydroxylase, UniProt D5JBW8, EC 1.14.14.95
  (+)-(R)-germacrene A + 3 reduced [NADPH--hemoprotein reductase] + 3 O2 => germacra-1(10),4,11(13)-trien-12-oate + 3 oxidized [NADPH--hemoprotein reductase] + 4 H2O + 4 H(+) [RHEA:30303] PMID:11299372, PMID:20351109
  Cofactors: heme
  Regulation: Inhibited by cytochrome C, miconazole, aminobenzotriazole, metyrapone and clotrimazole.
  Location: Endoplasmic reticulum membrane; Single-pass type II membrane protein. Microsome membrane; Single-pass type II membrane protein
  Function: Involved in the biosynthesis of germacrene-derived sesquiterpene lactones. Catalyzes three consecutive oxidations of germacrene A to produce germacrene A acid. Could also catalyze the three-step oxidation of non-natural substrate amorphadiene to artemisinic acid. Can use beta-elemene as substrate.
  Evidence for the pathway: curator inference (PMID:30468448)
Member: Germacrene A synthase short form, UniProt Q8LSC2, EC 4.2.3.23
  (2E,6E)-farnesyl diphosphate = (+)-(R)-germacrene A + diphosphate [RHEA:12516] PMID:12011345
  Cofactors: Mg(2+)
  Function: Involved in sesquiterpene lactone biosynthesis. Produces exclusively (+)-germacrene A.
Member: Germacrene A synthase long form, UniProt Q8LSC3, EC 4.2.3.23
  (2E,6E)-farnesyl diphosphate = (+)-(R)-germacrene A + diphosphate [RHEA:12516] PMID:12011345, PMID:9701594
  Cofactors: Mg(2+)
